Schematic diagram illustrating the mechanism of CCNB1 in melanoma cells resisting NK cell-mediated cytotoxicity
Natural Killer Cell Activation Signature Identifies Cyclin B1/CDK1 as a Druggable Target to Overcome Natural Killer Cell Dysfunction and Tumor Invasiveness in Melanoma. Linbin Chen, et al. Pharmaceuticals (Basel). 2025 May;18(5). PMC12114673, F9

Schematic diagram illustrating the mechanism of CCNB1 in melanoma cells resisting NK cell-mediated cytotoxicity. CCNB1, in complex with CDK1, leads to the phosphorylation and activation of STAT3. Activated STAT3 translocates to the nucleus, promoting the transcription of immune-suppressive molecules such as IL-6 and PD-L1, thereby inhibiting NK cell activity, as evidenced by the downregulation of CD69 and CD107a and reduced IFN-γ secretion. In addition, melanoma-derived IL-6 acts on NK cells to activate STAT3 signaling, which mediates NK cell dysfunction, including NKG2D downregulation. Furthermore, CCNB1 promotes the production of TGF-β in melanoma cells, which activates the SMAD2/3 pathway, thereby promoting the expression of EMT-related genes and enhancing melanoma invasiveness. By Figdraw

Text mining of the figure suggests these Homo sapiens genes: CDK1, CCNB1, STAT3, MICA, MICB, SMAD2, SMAD4, CD69, IFNG
